Organism: Mus musculus
Source: miRTarBase
Content: experimentally tested microRNA to target interactions; genes are those of the organism named

Weak evidence from HITS-CLIP, PMID 19536157 (1):
Ppp1r3b

Weak evidence from HITS-CLIP, PMID 21258322 (5):
- Asxl2 (ASXL transcriptional regulator 2)
- Fbxo30 (F-box protein 30)
- Krtap4-9 (keratin associated protein 4-9)
- Slamf8 (SLAM family member 8)
- Uba1y (ubiquitin-activating enzyme, Chr Y)

Weak evidence from HITS-CLIP, PMID 23142080 (3):
- Carnmt1 (carnosine N-methyltransferase 1)
- Scn2b (sodium channel, voltage-gated, type II, beta)
- Sh2d1a (SH2 domain containing 1A)

Weak evidence from HITS-CLIP, PMID 23597149 (5):
- Mllt1 (myeloid/lymphoid or mixed-lineage leukemia; translocated to, 1)
- Nkx2-9 (NK2 homeobox 9)
- Pacsin2 (protein kinase C and casein kinase substrate in neurons 2)
- Zfp449 (zinc finger protein 449)
- Mcl1 (myeloid cell leukemia sequence 1)

Weak evidence from HITS-CLIP, PMID 25083871 (10):
Aplnr, Asap3, Cap2, Cep97, Ddx5, Ehd4, Eno2, Nav2, Srpk2, Tiprl

microRNA: mmu-miR-669d-5p
